Data on one enzyme class from the literature (BRENDA) (part 4 of 15)
Reaction: protein glutamine + alkylamine = protein N5-alkylglutamine + NH3

Rodolfo, C.; Mormone, E.; Matarrese, P.; Ciccosanti, F.; Farrace, M.G.; Garofano, E.; Piredda, L.; Fimia, G.M.; Malorni, W.; Piacentini, M. Tissue transglutaminase is a multifunctional BH3-only protein (2004), J. Biol. Chem., 279, 54783-54792.
Organisms: Homo sapiens
Natural substrates and products: enzyme as well as enzyme peptide BH3 interact with pro-apoptotic Bcl-2 family member Bax
Localisation: membrane (outer mitochondrial membrane of cells overexpressing enzyme); mitochondrion (outer mitochondrial membrane of cells overexpressing enzyme)
Variants: mutants in BH3 peptide of enzyme fail to sensitize cells toward apoptosis
Subunits: x * 80000, SDS-PAGE
Molecular weight: 80000 Da (x * 80000, SDS-PAGE)

Ahvazi, B.; Boeshans, K.M.; Idler, W.; Baxa, U.; Steinert, P.M.; Rastinejad, F. Structural basis for the coordinated regulation of transglutaminase 3 by guanine nucleotides and calcium/magnesium (2004), J. Biol. Chem., 279, 7180-7192.
Organisms: Homo sapiens
Reaction and mechanism: protein glutamine + alkylamine = protein N5-alkylglutamine + NH3 (mechanism of regulation by guanine nucleotides and Ca2+/Mg2+, GTPase cycle)
Metals and ions: Ca2+ (crystallization data); Mg2+ (crystallization data)
Crystal structure: in complex with guanosine 5-O-(thiotriphosphate) and with GDP

Stephens, P.; Grenard, P.; Aeschlimann, P.; Langley, M.; Blain, E.; Errington, R.; Kipling, D.; Thomas, D.; Aeschlimann, D. Crosslinking and G-protein functions of transglutaminase 2 contribute differentially to fibroblast wound healing responses (2004), J. Cell Sci., 117, 3389-3403.
Organisms: Homo sapiens
Natural substrates and products: enzyme is involved in the control of dynamic adhesion formation in cell spreading and migration via regulation of phospholipase C activity
Source tissue: fibroblast (primary foreskin fibroblast)
Application: medicine (enzyme activity is implicated in the pathogenesis of diseases related to wound healing and neovascularization. Enzyme deficient cells display normal attachment but delayed spreading on extracellular matrix substrates and defects in motility unrelated to crosslinking. Enzyme deficient fibroblasts have defects in focal adhesion turnover and stress fibre formation, show changes in focal adhesion kinase phosphorylation and fail to activate protein kinase C alpha)

Lu, S.Y.; Zhou, N.D.; Tian, Y.P.; Li, H.Z.; Chen, J. Purification and properties of transglutaminase from Streptoverticillium mobaraense (2003), J. Food Biochem., 27, 109-125.
Organisms: Streptomyces mobaraensis
Inhibitors (-): not inhibitory: Ba2+, Ca2+, Co2+, Cu2+, Fe2+, Fe3+, Mg2+, Mn2+, Na+, phenylmethylsulfonyl fluoride, EDTA; N-ethylmaleimide (5 mM, strong); Zn2+ (1 mM, strong)
Source tissue: culture medium
Molecular weight: 39500 Da (gel filtration)
pH optimum: 6
pH range: 5-7
Temperature optimum: 42 °C
Thermal stability: 20-40 °C

Pfleiderer, C.; Mainusch, M.; Weber, J.; Hils, M.; Fuchsbauer, H.L. Inhibition of bacterial transglutaminase by its heat-treated pro-enzyme (2005), Microbiol. Res., 160, 265-271.
Organisms: Streptomyces mobaraensis
Substrates and products: N,N-dimethyl-1,4-phenylenediamine + Cbz-Gln-Gly -> ?
Inhibitors (-): enzyme precursor protein is inhibitory to mature enzyme, even after heat treatment. Precursor is secreted to culture medium; heat-treated pro-enzyme acts effectively as inhibitor of mature form
Source tissue: culture medium
Post-translational modification: proteolytic modification (pro-enzyme acts effectively as inhibitor of mature form); proteolytic modification (enzyme precursor protein is inhibitory to mature enzyme, even after heat treatment. Precursor is secreted to culture medium)
Subunits: x * 45000, SDS-PAGE, x * 42500, calculated; x * 45000, SDS-PAGE of pro-enzyme, x * 42500, caculated
Molecular weight: 42500 Da (x * 45000, SDS-PAGE, x * 42500, calculated); 42500 Da (x * 45000, SDS-PAGE of pro-enzyme, x * 42500, caculated); 45000 Da (x * 45000, SDS-PAGE, x * 42500, calculated); 45000 Da (x * 45000, SDS-PAGE of pro-enzyme, x * 42500, caculated)

Della Mea, M.; Di Sandro, A.; Dondini, L.; Del Duca, S.; Vantini, F.; Bergamini, C.; Bassi, R.; Serafini-Fracassini, D. A Zea mays 39-kDa thylakoid transglutaminase catalyzes the modification by polyamines of light-harvesting complex II in a light-dependent way (2004), Planta, 219, 754-764.
Organisms: Zea mays
Substrates and products: coupling of mono- and bis-polyamines is catalysed in equal amounts, reaction only occurs in the light; putrescine + L-glutamine -> bis-(glutamyl)-putrescine; putrescine + light-harvesting complex of photosystem II -> ?; spermidine + L-glutamine -> bis-(glutamyl)-spermidine; spermidine + light-harvesting complex of photosystem II -> ?; spermine + light-harvesting complex of photosystem II -> ? (coupling efficiency in decreasing order: spermine, spermidine, putrescine)
Metals and ions: Ca2+ (dependent on)
Localisation: chloroplast (prevalent in thylakoid)
Subunits: x * 39000, SDS-PAGE
Molecular weight: 39000 Da (x * 39000, SDS-PAGE)

Gillet, S.M.F.G.; Chica, R.A.; Keillor, J.W.; Pelletier, J.N. Expression and rapid purification of highly active hexahistidine-tagged guinea pig liver transglutaminase (2004), Protein Expr. Purif., 33, 256-264.
Organisms: Cavia porcellus
Substrates and products: N,N-dimethyl-1,4-phenylenediamine + Cbz-Gln-Gly -> ?
Specific activity: 17 µmol/min/mg (pH 7.0, 37°C)
Source tissue: liver
Application: synthesis (high-yield expression of His-tagged enzyme in Escherichia coli and single-step purification protocol giving high specific activity)

Chica, R.A.; Gagnon, P.; Keillor, J.W.; Pelletier, J.N. Tissue transglutaminase acylation: proposed role of conserved active site Tyr and Trp residues revealed by molecular modeling of peptide substrate binding (2004), Protein Sci., 13, 979-991.
Organisms: Pagrus major
Reaction and mechanism: protein glutamine + alkylamine = protein N5-alkylglutamine + NH3 (model for binding and reaction of small peptide substrates, via Michaelis-complex)
Substrates and products: no substrate: Boc-Gln-Gly; N,N-dimethyl-1,4-phenylenediamine + CBz-Gln-Ala -> ?; N,N-dimethyl-1,4-phenylenediamine + Cbz-Gln-Gly -> ?; N,N-dimethyl-1,4-phenylenediamine + CBz-Gln-Gly-Gly -> ?; N,N-dimethyl-1,4-phenylenediamine + CBz-Gln-Leu -> ?; N,N-dimethyl-1,4-phenylenediamine + CBZ-Gln-Phe -> ?; N,N-dimethyl-1,4-phenylenediamine + CBz-Gln-Ser -> ?; N,N-dimethyl-1,4-phenylenediamine + CBz-Gln-Val -> ?
KM: 1.9 mM for CBz-Gln-Ala (37°C, pH 7.0); 2.7 mM for CBZ-Gln-Phe (37°C, pH 7.0); 2.9 mM for CBz-Gln-Ser (37°C, pH 7.0); 3.2 mM for CBz-Gln-Gly (37°C, pH 7.0); 4.4 mM for CBz-Gln-Val (37°C, pH 7.0); 7 mM for CBz-Gln-Leu (37°C, pH 7.0); 9.4 mM for CBz-Gln-Gly-Gly (37°C, pH 7.0)
kcat: 51 s-1 for CBz-Gln-Ala (37°C, pH 7.0); 54 s-1 for CBZ-Gln-Phe (37°C, pH 7.0); 66 s-1 for CBz-Gln-Ser (37°C, pH 7.0); 71 s-1 for CBz-Gln-Val (37°C, pH 7.0); 96 s-1 for CBz-Gln-Gly (37°C, pH 7.0); 102 s-1 for CBz-Gln-Gly-Gly (37°C, pH 7.0); 127 s-1 for CBz-Gln-Leu (37°C, pH 7.0)

Case, A.; Stein, R.L. Kinetic analysis of the interaction of tissue transglutaminase with a nonpeptidic slow-binding inhibitor (2007), Biochemistry, 46, 1106-1115.
Organisms: Homo sapiens
Substrates and products: 2-N-benzyloxycarbonyl-L-Lys-NH-CH2-CH2-NH-dansyl + Abeta1-40 -> ? (residues 1-40 of beta-amyloid protein); 2-N-benzyloxycarbonyl-L-Lys-NH-CH2-CH2-NH-dansyl + N-methyl-casein -> ?; alphaN-Boc-Lys-NH-CH2-CH2-NH-dansyl + Asp-Ala-Glu-Phe-Arg-His-Asp-Ser-Gly-Tyr-Glu-Val-His-His-Gln-Lys-Leu-Val-Phe-Phe-Ala-Glu-Asp-Val-Gly-Ser-Asn-Lys-Gly-Ala-Ile-Ile-Gly-Leu-Met-Val-Gly-Gly-Val-Val -> ? (i.e. beta-amyloid protein peptide comprising residues 1-40); alphaN-Boc-Lys-NH-CH2-CH2-NH-dansyl + N,N-dimethylated casein -> ? (transpeptidation); benzyloxycarbonyl-Pro-Gln-Nle-Phe + H2O -> ?
Inhibitors (-): (1Z)-2-{[3-(3-fluorophenyl)-5-(2-methoxyphenyl)-4-oxo-3,4-dihydrothieno[2,3-d]pyrimidin-2-yl]sulfanyl}ethanehydrazonic acid; 2-([3-(2-fluorophenyl)-4-oxo-5-phenyl-3,4-dihydrothieno[2,3-d]pyrimidin-2-yl]thio)acetohydrazide; 2-([3-(3-fluorophenyl)-4-oxo-3,4,5,6,7,8-hexahydropyrido[4',3':4,5]thieno[2,3-d]pyrimidin-2-yl]thio)acetohydrazide; 2-([3-(3-fluorophenyl)-4-oxo-5-phenyl-3,4-dihydrothieno[2,3-d]pyrimidin-2-yl]thio)acetohydrazide; 2-([3-(3-fluorophenyl)-4-oxo-6-phenyl-3,4-dihydroquinazolin-2-yl]thio)acetohydrazide; 2-([3-(3-fluorophenyl)-5-(2-methoxyphenyl)-4-oxo-3,4-dihydrothieno[2,3-d]pyrimidin-2-yl]thio)acetohydrazide; 2-([3-(3-fluorophenyl)-5-(3-diethylaminopropoxyphenyl)-4-oxo-3,4-dihydrothieno[2,3-d]pyrimidin-2-yl]thio)acetohydrazide; 2-[(2-hydrazinoethyl)thio]-3,5-diphenylthieno[2,3-d]pyrimidin-4(3H)-one (i.e. LDN-27219, reversible, slow-binding inhibitor that binds at the enzymes GTP site or a site that regulates binding of GTP); 2-[(4-oxo-3-phenyl-3,4-dihydroquinazolin-2-yl)thio]acetohydrazide; 2-[(4-oxo-3-phenyl-3,4-dihydrothieno[2,3-d]pyrimidin-2-yl)thio]acetohydrazide; 2-[[3-(2-fluorophenyl)-4-oxo-5-phenyl-3,4-dihydrothieno[2,3-d]pyrimidin-2-yl]thio]acetohydrazide; 2-[[3-(3-fluorophenyl)-4-oxo-3,4,5,6,7,8-hexahydropyrido[4',3':4,5]thieno[2,3-d]pyrimidin-2-yl]thio]acetohydrazide; 2-[[3-(3-fluorophenyl)-4-oxo-5-phenyl-3,4,5,6,7,8-hexahydro[1]benzothieno[2,3-d]pyrimidin-2-yl]sulfanyl]acetohydrazide; 2-[[3-(3-fluorophenyl)-4-oxo-5-phenyl-3,4-dihydrothieno[2,3-d]pyrimidin-2-yl]thio]acetohydrazide; 2-[[3-(3-fluorophenyl)-4-oxo-6-phenyl-3,4-dihydroquinazolin-2-yl]thio]acetohydrazide; 2-[[5-benzyl-3-(3-fluorophenyl)-4-oxo-3,4,5,6,7,8-hexahydro[1]benzothieno[2,3-d]pyrimidin-2-yl]sulfanyl]acetohydrazide; 2-[[5-[2-[3-(diethylamino)propoxy]phenyl]-3-(3-fluorophenyl)-4-oxo-3,4-dihydrothieno[2,3-d]pyrimidin-2-yl]sulfanyl]acetohydrazide; benzyl 3-(3-fluorophenyl)-2-[(2-hydrazino-2-oxoethyl)sulfanyl]-4-oxo-3,5,6,8-tetrahydropyrido[4',3':4,5]thieno[2,3-d]pyrimidine-7(4H)-carboxylate; LDN-27219 (reversible, slow-binding inhibitor that appears not to bind at the enzymes active site but rather at the enzymes GTP site, or a site that regulates binding of GTP. The potency and kinetics of inhibition are dependent on substrate structure and suggest a novel mechanism of inhibition that involves differential binding of LDN-27219 to multiple conformational states of this enzyme); tert-butyl 3-(3-fluorophenyl)-2-[(2-hydrazino-2-oxoethyl)sulfanyl]-4-oxo-3,5,6,8-tetrahydropyrido[4',3':4,5]thieno[2,3-d]pyrimidine-7(4H)-carboxylate
Ki: 0.00014 mM for 2-([3-(3-fluorophenyl)-5-(2-methoxyphenyl)-4-oxo-3,4-dihydrothieno[2,3-d]pyrimidin-2-yl]thio)acetohydrazide (substrate N-methylcasein); 0.00014 mM for 2-[[3-(3-fluorophenyl)-5-(2-methoxyphenyl)-4-oxo-3,4-dihydrothieno[2,3-d]pyrimidin-2-yl]thio]acetohydrazide (transpeptidation of N,N-dimethylated casein by alphaN-Boc-Lys-NH-CH2-CH2-NH-dansyl); 0.00016 mM for 2-([3-(2-fluorophenyl)-4-oxo-5-phenyl-3,4-dihydrothieno[2,3-d]pyrimidin-2-yl]thio)acetohydrazide (substrate N-methylcasein); 0.00016 mM for 2-[[3-(2-fluorophenyl)-4-oxo-5-phenyl-3,4-dihydrothieno[2,3-d]pyrimidin-2-yl]thio]acetohydrazide (transpeptidation of N,N-dimethylated casein by alphaN-Boc-Lys-NH-CH2-CH2-NH-dansyl); 0.00017 mM for 2-[[3-(3-fluorophenyl)-4-oxo-5-phenyl-3,4,5,6,7,8-hexahydro[1]benzothieno[2,3-d]pyrimidin-2-yl]sulfanyl]acetohydrazide (substrate N-methylcasein); 0.00017 mM for 2-[[3-(3-fluorophenyl)-4-oxo-5-phenyl-3,4,5,6,7,8-hexahydro[1]benzothieno[2,3-d]pyrimidin-2-yl]sulfanyl]acetohydrazide (transpeptidation of N,N-dimethylated casein by alphaN-Boc-Lys-NH-CH2-CH2-NH-dansyl); 0.00018 mM for 2-([3-(3-fluorophenyl)-4-oxo-5-phenyl-3,4-dihydrothieno[2,3-d]pyrimidin-2-yl]thio)acetohydrazide (substrate N-methylcasein); 0.00018 mM for 2-[[3-(3-fluorophenyl)-4-oxo-5-phenyl-3,4-dihydrothieno[2,3-d]pyrimidin-2-yl]thio]acetohydrazide (transpeptidation of N,N-dimethylated casein by alphaN-Boc-Lys-NH-CH2-CH2-NH-dansyl); 0.00025 mM for 2-[(4-oxo-3-phenyl-3,4-dihydrothieno[2,3-d]pyrimidin-2-yl)thio]acetohydrazide (substrate N-methylcasein); 0.00025 mM for 2-[(4-oxo-3-phenyl-3,4-dihydrothieno[2,3-d]pyrimidin-2-yl)thio]acetohydrazide (transpeptidation of N,N-dimethylated casein by alphaN-Boc-Lys-NH-CH2-CH2-NH-dansyl); 0.00061 mM for 2-([3-(3-fluorophenyl)-5-(3-diethylaminopropoxyphenyl)-4-oxo-3,4-dihydrothieno[2,3-d]pyrimidin-2-yl]thio)acetohydrazide (substrate N-methylcasein); 0.00061 mM for 2-[[5-[2-[3-(diethylamino)propoxy]phenyl]-3-(3-fluorophenyl)-4-oxo-3,4-dihydrothieno[2,3-d]pyrimidin-2-yl]sulfanyl]acetohydrazide (transpeptidation of N,N-dimethylated casein by alphaN-Boc-Lys-NH-CH2-CH2-NH-dansyl); 0.0011 mM for 2-[[5-benzyl-3-(3-fluorophenyl)-4-oxo-3,4,5,6,7,8-hexahydro[1]benzothieno[2,3-d]pyrimidin-2-yl]sulfanyl]acetohydrazide (substrate N-methylcasein); 0.0011 mM for benzyl 3-(3-fluorophenyl)-2-[(2-hydrazino-2-oxoethyl)sulfanyl]-4-oxo-3,5,6,8-tetrahydropyrido[4',3':4,5]thieno[2,3-d]pyrimidine-7(4H)-carboxylate (substrate N-methylcasein); 0.0011 mM for 2-[[5-benzyl-3-(3-fluorophenyl)-4-oxo-3,4,5,6,7,8-hexahydro[1]benzothieno[2,3-d]pyrimidin-2-yl]sulfanyl]acetohydrazide (transpeptidation of N,N-dimethylated casein by alphaN-Boc-Lys-NH-CH2-CH2-NH-dansyl); 0.0011 mM for tert-butyl 3-(3-fluorophenyl)-2-[(2-hydrazino-2-oxoethyl)sulfanyl]-4-oxo-3,5,6,8-tetrahydropyrido[4',3':4,5]thieno[2,3-d]pyrimidine-7(4H)-carboxylate (transpeptidation of N,N-dimethylated casein by alphaN-Boc-Lys-NH-CH2-CH2-NH-dansyl); 0.0015 mM for 2-([3-(3-fluorophenyl)-4-oxo-6-phenyl-3,4-dihydroquinazolin-2-yl]thio)acetohydrazide (substrate N-methylcasein); 0.0015 mM for 2-[[3-(3-fluorophenyl)-4-oxo-6-phenyl-3,4-dihydroquinazolin-2-yl]thio]acetohydrazide (transpeptidation of N,N-dimethylated casein by alphaN-Boc-Lys-NH-CH2-CH2-NH-dansyl); 0.0042 mM for 2-[[3-(3-fluorophenyl)-5-(2-methoxyphenyl)-4-oxo-3,4-dihydrothieno[2,3-d]pyrimidin-2-yl]thio]acetohydrazide (hydrolysis of benzyloxycarbonyl-Pro-Gln-Nle-Phe); 0.005 mM for 2-[[3-(3-fluorophenyl)-4-oxo-5-phenyl-3,4,5,6,7,8-hexahydro[1]benzothieno[2,3-d]pyrimidin-2-yl]sulfanyl]acetohydrazide (substrate Abeta1-40); 0.005 mM for 2-[[3-(3-fluorophenyl)-4-oxo-5-phenyl-3,4,5,6,7,8-hexahydro[1]benzothieno[2,3-d]pyrimidin-2-yl]sulfanyl]acetohydrazide (transpeptidation of Asp-Ala-Glu-Phe-Arg-His-Asp-Ser-Gly-Tyr-Glu-Val-His-His-Gln-Lys-Leu-Val-Phe-Phe-Ala-Glu-Asp-Val-Gly-Ser-Asn-Lys-Gly-Ala-Ile-Ile-Gly-Leu-Met-Val-Gly-Gly-Val-Val by alphaN-Boc-Lys-NH-CH2-CH2-NH-dansyl); 0.006 mM for 2-[(4-oxo-3-phenyl-3,4-dihydroquinazolin-2-yl)thio]acetohydrazide (substrate N-methylcasein)
Ki: 0.006 mM for 2-[(4-oxo-3-phenyl-3,4-dihydroquinazolin-2-yl)thio]acetohydrazide (transpeptidation of N,N-dimethylated casein by alphaN-Boc-Lys-NH-CH2-CH2-NH-dansyl); 0.0071 mM for 2-([3-(3-fluorophenyl)-4-oxo-3,4,5,6,7,8-hexahydropyrido[4',3':4,5]thieno[2,3-d]pyrimidin-2-yl]thio)acetohydrazide (substrate N-methylcasein); 0.0071 mM for 2-[[3-(3-fluorophenyl)-4-oxo-3,4,5,6,7,8-hexahydropyrido[4',3':4,5]thieno[2,3-d]pyrimidin-2-yl]thio]acetohydrazide (transpeptidation of N,N-dimethylated casein by alphaN-Boc-Lys-NH-CH2-CH2-NH-dansyl); 0.0073 mM for 2-[(4-oxo-3-phenyl-3,4-dihydrothieno[2,3-d]pyrimidin-2-yl)thio]acetohydrazide (hydrolysis of benzyloxycarbonyl-Pro-Gln-Nle-Phe); 0.0082 mM for 2-[[3-(2-fluorophenyl)-4-oxo-5-phenyl-3,4-dihydrothieno[2,3-d]pyrimidin-2-yl]thio]acetohydrazide (hydrolysis of benzyloxycarbonyl-Pro-Gln-Nle-Phe); 0.01 mM for 2-[[3-(3-fluorophenyl)-4-oxo-5-phenyl-3,4,5,6,7,8-hexahydro[1]benzothieno[2,3-d]pyrimidin-2-yl]sulfanyl]acetohydrazide (hydrolysis of benzyloxycarbonyl-Pro-Gln-Nle-Phe); 0.01 mM for 2-[[3-(3-fluorophenyl)-4-oxo-5-phenyl-3,4-dihydrothieno[2,3-d]pyrimidin-2-yl]thio]acetohydrazide (hydrolysis of benzyloxycarbonyl-Pro-Gln-Nle-Phe); 0.019 mM for 2-([3-(3-fluorophenyl)-5-(2-methoxyphenyl)-4-oxo-3,4-dihydrothieno[2,3-d]pyrimidin-2-yl]thio)acetohydrazide (substrate Abeta1-40); 0.019 mM for 2-[[3-(3-fluorophenyl)-5-(2-methoxyphenyl)-4-oxo-3,4-dihydrothieno[2,3-d]pyrimidin-2-yl]thio]acetohydrazide (transpeptidation of Asp-Ala-Glu-Phe-Arg-His-Asp-Ser-Gly-Tyr-Glu-Val-His-His-Gln-Lys-Leu-Val-Phe-Phe-Ala-Glu-Asp-Val-Gly-Ser-Asn-Lys-Gly-Ala-Ile-Ile-Gly-Leu-Met-Val-Gly-Gly-Val-Val by alphaN-Boc-Lys-NH-CH2-CH2-NH-dansyl); 0.039 mM for 2-[(4-oxo-3-phenyl-3,4-dihydrothieno[2,3-d]pyrimidin-2-yl)thio]acetohydrazide (substrate Abeta1-40); 0.039 mM for 2-[(4-oxo-3-phenyl-3,4-dihydrothieno[2,3-d]pyrimidin-2-yl)thio]acetohydrazide (transpeptidation of Asp-Ala-Glu-Phe-Arg-His-Asp-Ser-Gly-Tyr-Glu-Val-His-His-Gln-Lys-Leu-Val-Phe-Phe-Ala-Glu-Asp-Val-Gly-Ser-Asn-Lys-Gly-Ala-Ile-Ile-Gly-Leu-Met-Val-Gly-Gly-Val-Val by alphaN-Boc-Lys-NH-CH2-CH2-NH-dansyl); 0.041 mM for 2-([3-(3-fluorophenyl)-4-oxo-5-phenyl-3,4-dihydrothieno[2,3-d]pyrimidin-2-yl]thio)acetohydrazide (substrate Abeta1-40); 0.041 mM for 2-[[3-(3-fluorophenyl)-4-oxo-5-phenyl-3,4-dihydrothieno[2,3-d]pyrimidin-2-yl]thio]acetohydrazide (transpeptidation of Asp-Ala-Glu-Phe-Arg-His-Asp-Ser-Gly-Tyr-Glu-Val-His-His-Gln-Lys-Leu-Val-Phe-Phe-Ala-Glu-Asp-Val-Gly-Ser-Asn-Lys-Gly-Ala-Ile-Ile-Gly-Leu-Met-Val-Gly-Gly-Val-Val by alphaN-Boc-Lys-NH-CH2-CH2-NH-dansyl); 0.045 mM for 2-([3-(2-fluorophenyl)-4-oxo-5-phenyl-3,4-dihydrothieno[2,3-d]pyrimidin-2-yl]thio)acetohydrazide (substrate Abeta1-40); 0.045 mM for 2-[[3-(2-fluorophenyl)-4-oxo-5-phenyl-3,4-dihydrothieno[2,3-d]pyrimidin-2-yl]thio]acetohydrazide (transpeptidation of Asp-Ala-Glu-Phe-Arg-His-Asp-Ser-Gly-Tyr-Glu-Val-His-His-Gln-Lys-Leu-Val-Phe-Phe-Ala-Glu-Asp-Val-Gly-Ser-Asn-Lys-Gly-Ala-Ile-Ile-Gly-Leu-Met-Val-Gly-Gly-Val-Val by alphaN-Boc-Lys-NH-CH2-CH2-NH-dansyl); 0.05 mM for 2-[[5-[2-[3-(diethylamino)propoxy]phenyl]-3-(3-fluorophenyl)-4-oxo-3,4-dihydrothieno[2,3-d]pyrimidin-2-yl]sulfanyl]acetohydrazide (hydrolysis of benzyloxycarbonyl-Pro-Gln-Nle-Phe); 0.09 mM for benzyl 3-(3-fluorophenyl)-2-[(2-hydrazino-2-oxoethyl)sulfanyl]-4-oxo-3,5,6,8-tetrahydropyrido[4',3':4,5]thieno[2,3-d]pyrimidine-7(4H)-carboxylate (substrate Abeta1-40); 0.09 mM for tert-butyl 3-(3-fluorophenyl)-2-[(2-hydrazino-2-oxoethyl)sulfanyl]-4-oxo-3,5,6,8-tetrahydropyrido[4',3':4,5]thieno[2,3-d]pyrimidine-7(4H)-carboxylate (transpeptidation of Asp-Ala-Glu-Phe-Arg-His-Asp-Ser-Gly-Tyr-Glu-Val-His-His-Gln-Lys-Leu-Val-Phe-Phe-Ala-Glu-Asp-Val-Gly-Ser-Asn-Lys-Gly-Ala-Ile-Ile-Gly-Leu-Met-Val-Gly-Gly-Val-Val by alphaN-Boc-Lys-NH-CH2-CH2-NH-dansyl); 0.11 mM for 2-([3-(3-fluorophenyl)-4-oxo-3,4,5,6,7,8-hexahydropyrido[4',3':4,5]thieno[2,3-d]pyrimidin-2-yl]thio)acetohydrazide (substrate Abeta1-40); 0.11 mM for 2-[[3-(3-fluorophenyl)-4-oxo-3,4,5,6,7,8-hexahydropyrido[4',3':4,5]thieno[2,3-d]pyrimidin-2-yl]thio]acetohydrazide (transpeptidation of Asp-Ala-Glu-Phe-Arg-His-Asp-Ser-Gly-Tyr-Glu-Val-His-His-Gln-Lys-Leu-Val-Phe-Phe-Ala-Glu-Asp-Val-Gly-Ser-Asn-Lys-Gly-Ala-Ile-Ile-Gly-Leu-Met-Val-Gly-Gly-Val-Val by alphaN-Boc-Lys-NH-CH2-CH2-NH-dansyl)
Ki: 0.18 mM for 2-[[3-(3-fluorophenyl)-4-oxo-6-phenyl-3,4-dihydroquinazolin-2-yl]thio]acetohydrazide (hydrolysis of benzyloxycarbonyl-Pro-Gln-Nle-Phe); 0.19 mM for 2-[[5-benzyl-3-(3-fluorophenyl)-4-oxo-3,4,5,6,7,8-hexahydro[1]benzothieno[2,3-d]pyrimidin-2-yl]sulfanyl]acetohydrazide (hydrolysis of benzyloxycarbonyl-Pro-Gln-Nle-Phe); 0.2 mM for tert-butyl 3-(3-fluorophenyl)-2-[(2-hydrazino-2-oxoethyl)sulfanyl]-4-oxo-3,5,6,8-tetrahydropyrido[4',3':4,5]thieno[2,3-d]pyrimidine-7(4H)-carboxylate (hydrolysis of benzyloxycarbonyl-Pro-Gln-Nle-Phe); 0.21 mM for 2-([3-(3-fluorophenyl)-5-(3-diethylaminopropoxyphenyl)-4-oxo-3,4-dihydrothieno[2,3-d]pyrimidin-2-yl]thio)acetohydrazide (substrate Abeta1-40); 0.21 mM for 2-[[5-[2-[3-(diethylamino)propoxy]phenyl]-3-(3-fluorophenyl)-4-oxo-3,4-dihydrothieno[2,3-d]pyrimidin-2-yl]sulfanyl]acetohydrazide (transpeptidation of Asp-Ala-Glu-Phe-Arg-His-Asp-Ser-Gly-Tyr-Glu-Val-His-His-Gln-Lys-Leu-Val-Phe-Phe-Ala-Glu-Asp-Val-Gly-Ser-Asn-Lys-Gly-Ala-Ile-Ile-Gly-Leu-Met-Val-Gly-Gly-Val-Val by alphaN-Boc-Lys-NH-CH2-CH2-NH-dansyl); 0.22 mM for 2-[[3-(3-fluorophenyl)-4-oxo-3,4,5,6,7,8-hexahydropyrido[4',3':4,5]thieno[2,3-d]pyrimidin-2-yl]thio]acetohydrazide (hydrolysis of benzyloxycarbonyl-Pro-Gln-Nle-Phe); 0.5 mM for 2-[(4-oxo-3-phenyl-3,4-dihydroquinazolin-2-yl)thio]acetohydrazide (hydrolysis of benzyloxycarbonyl-Pro-Gln-Nle-Phe)

Yeh, M.; Kao, L.; Huang, C.; Tsai, I. Biochemical characterization and cloning of transglutaminases responsible for hemolymph clotting in Penaeus monodon and Marsupenaeus japonicus (2006), Biochim. Biophys. Acta, 1764, 1167-1178.
Organisms: Penaeus japonicus, Penaeus monodon
Metals and ions: Ca2+ (required, half-maximal concentration required is 3 mM) [Penaeus monodon]
Inhibitors (-): histamine [Penaeus monodon]; iodoacetamide [Penaeus monodon]; Zn2+ [Penaeus monodon]
Source tissue: hemocyte [Penaeus monodon, Penaeus japonicus]
Subunits: dimer (2 * 84280, MALDI-TOF, 2 * 85000-90000, SDS-PAGE) [Penaeus monodon]
Molecular weight: 84280 Da (2 * 84280, MALDI-TOF, 2 * 85000-90000, SDS-PAGE) [Penaeus monodon]; 170000-180000 Da (gel filtration) [Penaeus monodon]
pI: 5.8 (calculated) [Penaeus japonicus]
pH stability: 7-9 (labile outside this range) [Penaeus monodon]
Thermal stability: 25 °C (labile above) [Penaeus monodon]
Stability: lyophilization or freeze-thawing can inactivate up to 50% [Penaeus monodon, Penaeus japonicus]
Storage: -14°C, presence of EDTA and 35% glycerol, pH 7-9, more than 85% remaining activity after several days [Penaeus monodon]; 0-4°C, presence of EDTA, pH 7-9, more than 85% remaining activity after several days [Penaeus monodon]

Cleary, D.B.; Maurer, M.C. Characterizing the specificity of activated Factor XIII for glutamine-containing substrate peptides (2006), Biochim. Biophys. Acta, 1764, 1207-1217.
Organisms: Homo sapiens
Substrates and products: beta-casein + glycine ethylester -> (not stated); LGPQSKVIG + glycine-ethylester i.e. K9, an optimized sequence based on beta-casein; products: (not stated); LGPQSLVIG + glycine ethylester i.e. K9(K7L), a modified optimized sequence based on beta-casein; products: (not stated); study of enzyme specificity with Q-containing substrates based on beta-casein, K9-peptide and alpha2-antiplasmin. Factor XIIIa preferentially selects the Q2 residue for carrying out crosslinking processes.The E3 and Q4 provide supporting role in binding. When reaction occurs at Q2, then Q4 is sterically blocked. Deamidation of Q2 to E2 allows observation of reactivity at Q4. K12 position provides an additional favorable site of interaction with factor XIIIa surface; products: (not stated); NNEQVSPLTLLKLGN + glycine ethylester i.e. alpha2-antiplasmin peptide with modification Q2N; products: (not stated); NQENVSPLTLLKLGN + glycine ethylester i.e. alpha2-antiplasmin peptide with modification Q4N; products: (not stated); NQENVSPLTLLLLGN + glycine ethylester i.e. alpha2-antiplasmin peptide with modification Q4N, K12L; products: (not stated); NQENVSPLTLLRLGN + glycine ethylester i.e. alpha2-antiplasmin peptide with modification Q4N, K12R; products: (not stated); NQEQVSPLTLLKLGN + glycine ethylester i.e. alpha2-antiplasmin peptide; products: (not stated)
KM (mM): 0.0409 beta-casein; 0.208 NQENVSPLTLLRLGN 37°C, pH 7.4; 0.459 NQEQVSPLTLLKLGN 37°C, pH 7.4; 0.782 LGPQSLVIG 37°C, pH 7.4; 1.28 NQENVSPLTLLKLGN 37°C, pH 7.4; 1.43 LGPQSKVIG 37°C, pH 7.4
Organism: recombinant factor XIIIa
kcat (1/s): 2.8 NQENVSPLTLLRLGN 37°C, pH 7.4; 16.1 beta-casein; 44 LGPQSLVIG 37°C, pH 7.4; 77.3 NQENVSPLTLLRLGN 37°C, pH 7.4; 78 LGPQSKVIG 37°C, pH 7.4; 147 NQENVSPLTLLKLGN 37°C, pH 7.4; 175 NQEQVSPLTLLKLGN 37°C, pH 7.4

Pardin, C.; Gillet, S.M.; Keillor, J.W. Synthesis and evaluation of peptidic irreversible inhibitors of tissue transglutaminase (2006), Bioorg. Med. Chem., 14, 8379-8385.
Organisms: Cavia porcellus
Substrates and products: Cbz-L-Glu(gamma-p-nitrophenyl ester)-Gly + ? -> ?; Cbz-Phe-GABA umbelliferyl ester + ? -> ?
Inhibitors (-): not inhibitory: N-carbobenzyloxy-L-phenylalanine 2-(chloroacetylamido)ethylamide; N-carbobenzyloxy-L-phenylalanine 2-(acrylamido)ethylamide; N-carbobenzyloxy-L-phenylalanine 4-(acrylamido)butylamide; N-carbobenzyloxy-L-phenylalanine 4-(chloroacetylamido)butylamide; N-carbobenzyloxy-L-phenylalanine 6-(acrylamido)hexylamide; N-carbobenzyloxy-L-phenylalanine 6-(chloroacetylamido)hexylamide; N-carbobenzyloxy-L-phenylalanine 8-(acrylamido)octylamide
Ki: 0.0035 mM for N-carbobenzyloxy-L-phenylalanine 8-(acrylamido)octylamide; 0.0045 mM for N-carbobenzyloxy-L-phenylalanine 4-(acrylamido)butylamide; 0.006 mM for N-carbobenzyloxy-L-phenylalanine 6-(chloroacetylamido)hexylamide; 0.009 mM for N-carbobenzyloxy-L-phenylalanine 2-(acrylamido)ethylamide; 0.013 mM for N-carbobenzyloxy-L-phenylalanine 6-(acrylamido)hexylamide; 0.073 mM for N-carbobenzyloxy-L-phenylalanine 4-(chloroacetylamido)butylamide

Marrano, C.; de Macedo, P.; Gagnon, P.; Lapierre, D.; Gravel, C.; Keillor, J.W. Synthesis and evaluation of novel dipeptide-bound 1,2,4-thiadiazoles as irreversible inhibitors of guinea pig liver transglutaminase (2001), Bioorg. Med. Chem., 9, 3231-3241.
Organisms: Cavia porcellus
Substrates and products: Cbz-L-Gln-Gly + ? -> ?
Inhibitors (-): N-(3-methyl-1,2,4-thiadiazol-5-yl)-N2-(phenoxycarbonyl)-L-glutaminylglycine (irreversible, ratio kinact to Ki 0.33 micromol per min); N-[(2S)-4-[(3-methoxy-1,2,4-thiadiazol-5-yl)amino]-2-[(phenoxycarbonyl)amino]butanoyl]glycine (irreversible, ratio kinact to Ki 0.71 micromol per min); N5-(3-methoxy-1,2,4-thiadiazol-5-yl)-N2-(phenoxycarbonyl)-L-ornithylglycine (irreversible, ratio kinact to Ki 0.55 micromol per min); N6-(3-methoxy-1,2,4-thiadiazol-5-yl)-N2-(phenoxycarbonyl)-L-lysylglycine (irreversible, ratio kinact to Ki 0.72 micromol per min); tert-butyl N-(3-methyl-1,2,4-thiadiazol-5-yl)-N2-(phenoxycarbonyl)-L-glutaminylglycinate (irreversible, ratio kinact to Ki 0.78 micromol per min)
Ki: 0.0013 mM for tert-butyl N-(3-methyl-1,2,4-thiadiazol-5-yl)-N2-(phenoxycarbonyl)-L-glutaminylglycinate; 0.0013 mM for N-[(2S)-4-[(3-methoxy-1,2,4-thiadiazol-5-yl)amino]-2-[(phenoxycarbonyl)amino]butanoyl]glycine; 0.0017 mM for N6-(3-methoxy-1,2,4-thiadiazol-5-yl)-N2-(phenoxycarbonyl)-L-lysylglycine; 0.0023 mM for N5-(3-methoxy-1,2,4-thiadiazol-5-yl)-N2-(phenoxycarbonyl)-L-ornithylglycine; 0.014 mM for N-(3-methyl-1,2,4-thiadiazol-5-yl)-N2-(phenoxycarbonyl)-L-glutaminylglycine
Source tissue: liver

Duval, E.; Case, A.; Stein, R.L.; Cuny, G.D. Structure-activity relationship study of novel tissue transglutaminase inhibitors (2005), Bioorg. Med. Chem. Lett., 15, 1885-1889.
Organisms: Homo sapiens
Substrates and products: alpha-N-t-butyloxycarbonyl-L-Lys-CH2-CH2-dansyl + N,N-dimethylcasein -> ?
Inhibitors (-): 2-([3-(2-chlorophenyl)-4-oxo-5-phenyl-3,4-dihydrothieno[2,3-d]pyrimidin-2-yl]thio)acetohydrazide (50% inhibition at 0.0015 mM, standard format); 2-([3-(2-fluorophenyl)-4-oxo-5-phenyl-3,4-dihydrothieno[2,3-d]pyrimidin-2-yl]thio)acetohydrazide (50% inhibition at 0.00025 mM, standard format, at 0.00018 mM, full progress curve); 2-([3-(2-methoxyphenyl)-4-oxo-5-phenyl-3,4-dihydrothieno[2,3-d]pyrimidin-2-yl]thio)acetohydrazide (50% inhibition at 0.00082 mM, standard format, at 0.00047 mM, full progress curve); 2-([3-(3-chlorophenyl)-4-oxo-5-phenyl-3,4-dihydrothieno[2,3-d]pyrimidin-2-yl]thio)acetohydrazide (50% inhibition at 0.0018 mM, standard format); 2-([3-(3-fluorophenyl)-4-oxo-3,4,5,6,7,8-hexahydro[1]benzothieno[2,3-d]pyrimidin-2-yl]thio)acetohydrazide (50% inhibition at 0.00045 mM, full progress curve); 2-([3-(3-fluorophenyl)-4-oxo-5-phenyl-3,4-dihydrothieno[2,3-d]pyrimidin-2-yl]thio)acetohydrazide (50% inhibition at 0.00021 mM, standard format, at 0.00014 mM, full progress curve); 2-([3-(3-fluorophenyl)-5-(2-hydroxyphenyl)-4-oxo-3,4-dihydrothieno[2,3-d]pyrimidin-2-yl]thio)acetohydrazide (50% inhibition at 0.0008 mM, standard format, at 0.00025 mM, full progress curve); 2-([3-(3-fluorophenyl)-5-(3-methoxyphenyl)-4-oxo-3,4-dihydrothieno[2,3-d]pyrimidin-2-yl]thio)acetohydrazide (50% inhibition at 0.0014 mM, standard format); 2-([3-(3-fluorophenyl)-5-methyl-4-oxo-3,4,5,6,7,8-hexahydro[1]benzothieno[2,3-d]pyrimidin-2-yl]thio)acetohydrazide (50% inhibition at 0.0002 mM, full progress curve); 2-([3-(3-fluorophenyl)-5-phenyl-4-oxo-3,4,5,6,7,8-hexahydro[1]benzothieno[2,3-d]pyrimidin-2-yl]thio)acetohydrazide (50% inhibition at 0.00093 mM, standard format, at 0.00071 mM, full progress curve); 2-([3-(3-fluorophenyl)-7-methyl-4-oxo-3,4,5,6,7,8-hexahydropyrido[4',3':4,5]thieno[2,3-d]pyrimidin-2-yl]thio)acetohydrazide (50% inhibition at 0.00053 mM, full progress curve); 2-([3-(3-methoxyphenyl)-4-oxo-5-phenyl-3,4-dihydrothieno[2,3-d]pyrimidin-2-yl]thio)acetohydrazide (50% inhibition at 0.0021 mM, standard format); 2-([3-(4-chlorophenyl)-4-oxo-5-phenyl-3,4-dihydrothieno[2,3-d]pyrimidin-2-yl]thio)acetohydrazide (50% inhibition at 0.0005 mM, standard format, at 0.00016 mM, full progress curve); 2-([3-(4-methoxyphenyl)-4-oxo-5-phenyl-3,4-dihydrothieno[2,3-d]pyrimidin-2-yl]thio)acetohydrazide (50% inhibition at 0.0018 mM, standard format); 2-([5-(4-fluorophenyl)-4-oxo-3-phenyl-3,4-dihydrothieno[2,3-d]pyrimidin-2-yl]thio)acetohydrazide (50% inhibition at 0.0008 mM, standard format, at 0.00029 mM, full progress curve); 2-[(3-amino-2-oxopropyl)thio]-3-(3-fluorophenyl)-5-phenylthieno[2,3-d]pyrimidin-4(3H)-one (50% inhibition at 0.0053 mM, standard format); 2-[(3-benzyl-4-oxo-5-phenyl-3,4-dihydrothieno[2,3-d]pyrimidin-2-yl)thio]acetohydrazide (50% inhibition at 0.0012 mM, standard format, at 0.00048 mM, full progress curve); 2-[(3-methyl-4-oxo-5-phenyl-3,4-dihydrothieno[2,3-d]pyrimidin-2-yl)thio]acetohydrazide (50% inhibition at 0.0023 mM, standard format); 2-[(4-oxo-3,5-diphenyl-3,4-dihydrothieno[2,3-d]pyrimidin-2-yl)amino]acetohydrazide (50% inhibition at 0.0037 mM, full progress curve); 2-[(4-oxo-3,5-diphenyl-3,4-dihydrothieno[2,3-d]pyrimidin-2-yl)oxy]acetohydrazide (50% inhibition at 0.0045 mM, standard format); 2-[(4-oxo-3,5-diphenyl-3,4-dihydrothieno[2,3-d]pyrimidin-2-yl)thio]acetohydrazide (50% inhibition at 0.0008 mM, standard format, at 0.00025 mM, full progress curve); 2-[(4-oxo-5-phenyl-3-pyridin-3-yl-3,4-dihydrothieno[2,3-d]pyrimidin-2-yl)thio]acetohydrazide (50% inhibition at 0.002 mM, standard format); 2-[(6-methyl-4-oxo-3,5-diphenyl-3,4-dihydrothieno[2,3-d]pyrimidin-2-yl)thio]acetohydrazide (50% inhibition at 0.0015 mM, standard format, at 0.00016 mM, full progress curve); 3-[(6-methyl-4-oxo-3,5-diphenyl-3,4-dihydrothieno[2,3-d]pyrimidin-2-yl)thio]propanohydrazide (50% inhibition at 0.0013 mM, standard format)

Lin, S.J.; Hsieh, Y.F.; Wang, P.M.; Chu, W.S. Efficient purification of transglutaminase from recombinant Streptomyces platensis at various scales (2007), Biotechnol. Lett., 29, 111-115.
Organisms: Streptomyces platensis
Source tissue: culture filtrate
Cloning: expression in Streptomyces lividans 25-2
Purification: recombinant enzyme expressed in Streptomyces lividans, protocol is applicable to laboratory and pilot-plant fermantations and gives 90-95% purity and 61-77% yield

Carvajal-Vallejos, P.K.; Campos, A.; Fuentes-Prior, P.; Villalobos, E.; Almeida, A.M.; Barbera, E.; Torne, J.M.; Santos, M. Purification and in vitro refolding of maize chloroplast transglutaminase over-expressed in Escherichia coli (2007), Biotechnol. Lett., 29, 1255-1262.
Organisms: Zea mays
Substrates and products: N,N-dimethylcasein + putrescine -> ?
Inhibitors (-): Boc-DON-Gln-Ile-Val-OMe; GTP; monodansyl cadaverine
Localisation: chloroplast
Variants: production (overexpression of enzyme in Escherichia coli and purification from inclusion bodies, refolding by rapid dilution in a Ca2+- and guanidine-containing buffer. Purified enzyme has similar characteristics as native protein)
Subunits: x * 55000, SDS-PAGE
Molecular weight: 55000 Da (x * 55000, SDS-PAGE)
Cloning: sub-cloned into a pET28 vector and overexpressed in Escherichia coli BL21. The recombinant proteins are present mainly as insoluble inclusion bodies. It can be effectively renatured in vitro and exhibits general TG enzyme characteristics
Purification: overexpression of enzyme in Escherichia coli and purification from inclusion bodies, refolding by rapid dilution in a Ca2+- and guanidine-containing buffer

Enzyme: EC 2.3.2.13: protein-glutamine gamma-glutamyltransferase.
Rodolfo 2004, Protein: expression in SK-n-BE(2) neuroblastoma cell
Rodolfo 2004, Names used: TG2
Ahvazi 2004, Protein: commentary
Ahvazi 2004, Names used: Tgase 3
Stephens 2004, Protein: patients with deficiencies in enzyme activity
Pfleiderer 2005, Protein: expression in Escherichia coli
Gillet 2004, Protein: expression in Escherichia coli with His-tag
Chica 2004, Protein: red sea bream
Yeh 2006, Protein: Q0GYS4 [Penaeus japonicus]; Q6YNC7 [Penaeus monodon]
Yeh 2006, Names used: STG I [Penaeus monodon]
Pardin 2006, Protein: expressed in Escherichia coli
Pardin 2006, Names used: TGase
Lin 2007, Protein: expression in Streptomyces lividans
Carvajal-Vallejos 2007, Protein: patent WWO03102128, expression in Escherichia coli
Carvajal-Vallejos 2007, Names used: TGZ